1-hydroxy-3-amino-2-pyrrolidone
Mus musculus, Comparative Toxicogenomics Database, MeSH C001369

Interactions in context:
- [[2,3,4,5-Tetrahydro-7,8-dihydroxy-1-phenyl-1H-3-benzazepine co-treated with Dizocilpine Maleate] co-treated with [1-hydroxy-3-amino-2-pyrrolidone results in increased activity of DRD1 protein]] results in increased susceptibility to Pilocarpine (PMID 7906944)
